Organism: Salmonella paratyphi C (strain RKS4594)

Sub-pathway: chorismate from D-erythrose 4-phosphate and phosphoenolpyruvate
Step 2 of 7: 3-dehydroquinate synthase, gene aroB (SPC_3555), UniProt C0Q0G1, EC 4.2.3.4
  7-phospho-2-dehydro-3-deoxy-D-arabino-heptonate = 3-dehydroquinate + phosphate [RHEA:21968]
  Cofactors: Co(2+), Zn(2+), NAD(+)
  Location: Cytoplasm
  Function: Catalyzes the conversion of 3-deoxy-D-arabino-heptulosonate 7-phosphate (DAHP) to dehydroquinate (DHQ).
  Evidence for the pathway: by sequence model
Step 5 of 7: Shikimate kinase 2, gene aroL (SPC_0398), UniProt C0Q7R1, EC 2.7.1.71
  shikimate + ATP = 3-phosphoshikimate + ADP + H(+) [RHEA:13121]
  Cofactors: Mg(2+)
  Location: Cytoplasm
  Function: Catalyzes the specific phosphorylation of the 3-hydroxyl group of shikimic acid using ATP as a cosubstrate.
  Evidence for the pathway: by sequence model
Step 6 of 7: 3-phosphoshikimate 1-carboxyvinyltransferase, gene aroA (SPC_0977), UniProt C0PXU4, EC 2.5.1.19
  3-phosphoshikimate + phosphoenolpyruvate => 5-O-(1-carboxyvinyl)-3-phosphoshikimate + phosphate [RHEA:21256]
  Location: Cytoplasm
  Function: Catalyzes the transfer of the enolpyruvyl moiety of phosphoenolpyruvate (PEP) to the 5-hydroxyl of shikimate-3-phosphate (S3P) to produce enolpyruvyl shikimate-3-phosphate and inorganic phosphate.
  Evidence for the pathway: by sequence model

Pathway: chorismate biosynthesis (metabolic intermediate biosynthesis) in Salmonella paratyphi C (strain RKS4594).
